(R)-noradrenaline biosynthesis in Equus caballus (Horse)

Class: Catecholamine biosynthesis

Sub-pathway: (R)-noradrenaline from dopamine
Step 1 of 1: Dopamine beta-hydroxylase, gene DBH, UniProt Q9XTA0, EC 1.14.17.1
  dopamine + 2 L-ascorbate + O2 => (R)-noradrenaline + 2 monodehydro-L-ascorbate radical + H2O [RHEA:19117]
  Cofactors: Cu(2+)
  Location: [Soluble dopamine beta-hydroxylase]: Cytoplasmic vesicle, secretory vesicle lumen. Cytoplasmic vesicle, secretory vesicle, chromaffin granule lumen. Secreted. Cytoplasmic vesicle, secretory vesicle membrane; Single-pass type II membrane protein. Cytoplasmic vesicle, secretory vesicle, chromaffin granule membrane; Single-pass type II membrane protein
  Evidence for the pathway: by similarity
